Kinetic measurements of one enzymatic reaction
Homo sapiens: nucleoside-triphosphate diphosphatase (EC 3.6.1.9), ITPA (Q9BY32). Source: Cloning, expression, and characterization of a human inosine triphosphate pyrophosphatase encoded by the itpa gene (PMID 11278832).
  - forward direction; tissue fetal brain; rate law Michaelis-Menten; recombinant; pH 8.5, 37 °C; Km(dITP) 0.00031 ± 0.0001 M, kcat 360 ± 60 s^-1, Vmax 0.01567 ± 0.002667 mol s^-1 g^-1, kcat/Km(dITP) 1.16e+06 ± 4.2e+05 M^-1 s^-1, concentration(unknown compound) 1.88e-05 mg/ml, concentration(dITP) 5.6e-05 to 0.00125 M

Reaction: H2O + dITP <-> Diphosphate + dIMP (SABIO-RK)
Pathways: Purine metabolism
KEGG Reaction: R03531
MetaNetX Reaction: MNXR145805
Rhea Reaction: 28345
MetaCyc Reaction: RXN0-1602